MNXR160086: Very long O-antigen group O:65 ligase

Reaction: Periplasmic lipopolysaccharide group O:65 with a very long O antigen polysaccharide (MNXM1092189) + undecaprenyl diphosphate (MNXM1364680) = Periplasmic O antigen group O:65 polysaccharide with a very long chain length (100 repeat units) (MNXM1092397) + Core oligosaccharide lipid A (MNXM47647)
Not balanced or not checked.

The same reaction in each source database:
- BiGG OA65LVL (Very long O-antigen group O:65 ligase): H+ + Undecaprenyl diphosphate + Periplasmic lipopolysaccharide group O:65 with a very long O antigen polysaccharide = Core oligosaccharide lipid A + Periplasmic O antigen group O:65 polysaccharide with a very long chain length (100 repeat units)
